MNXR106038: Resistance-Nodulation-Cell Division (RND)

Reaction: hydrogencarbonate (MNXM1094693) [side 1] + taurocholate (MNXM1104296) [side 2] + glutathione (MNXM490899) [side 1] = hydrogencarbonate (MNXM1094693) [side 2] + taurocholate (MNXM1104296) [side 1] + glutathione (MNXM490899) [side 2]
Mass and charge balanced. Transport between compartments.
EC numbers: 2.A.60.1.14

The same reaction in each source database:
- BiGG r2141 (Resistance-Nodulation-Cell Division (RND)): Reduced glutathione [extracellular] + Taurocholic acid C26H45NO7S [cytosol] + Bicarbonate [extracellular] = Reduced glutathione [cytosol] + Bicarbonate [cytosol] + Taurocholic acid C26H45NO7S [extracellular]
- VMH r2141: Bicarbonate [cytosol] + Reduced glutathione [cytosol] + taurocholate [extracellular] => Bicarbonate [extracellular] + Reduced glutathione [extracellular] + taurocholate [cytosol]
